ADRA2A: innate immunity interactions
Curated in InnateDB. Organism: Homo sapiens.

ADRA2A physically associates with EIF2B1 (physical association). pull down, PMID 9235896